Equation: a pseudouridine in rRNA + S-adenosyl-L-methionine = an N(1)-methylpseudouridine in rRNA + S-adenosyl-L-homocysteine + H(+)
Left side:
- a pseudouridine in rRNA: GENERIC:13933; reactive part psi-uridine residue (CHEBI:65314)
- S-adenosyl-L-methionine [S-adenosyl-L-methionine zwitterion]: CHEBI:59789; formula C15H23N6O5S, charge 1; SMILES C[S+](CC[C@H]([NH3+])C(=O)[O-])C[C@H]1O[C@@H](n2cnc3c(N)ncnc32)[C@H](O)[C@@H]1O
Right side:
- an N(1)-methylpseudouridine in rRNA: GENERIC:11634; reactive part N(1)-methylpseudouridine 5'-phosphate residue (CHEBI:74890)
- S-adenosyl-L-homocysteine [S-adenosyl-L-homocysteine zwitterion]: CHEBI:57856; formula C14H20N6O5S, charge 0; SMILES Nc1ncnc2c1ncn2[C@@H]1O[C@H](CSCC[C@H]([NH3+])C(=O)[O-])[C@@H](O)[C@H]1O
- H(+) [hydron]: CHEBI:15378; formula H, charge 1; SMILES [H+]
Reaction SMILES (left to right): *O[C@H]1[C@@H](O)[C@H](C2=CNC(=O)NC2=O)O[C@@H]1COP(*)(=O)[O-].C[S+](CC[C@H]([NH3+])C(=O)[O-])C[C@H]1O[C@@H](N2C=NC3=C2N=CN=C3N)[C@H](O)[C@@H]1O>>*O[C@H]1[C@@H](O)[C@H](C2=CN(C)C(=O)NC2=O)O[C@@H]1COP(*)(=O)[O-].NC1=NC=NC2=C1N=CN2[C@@H]1O[C@H](CSCC[C@H]([NH3+])C(=O)[O-])[C@@H](O)[C@H]1O.[H+]
Status: approved, chemically balanced.
General form of 3 reaction(s):
- pseudouridine(1248) in human 18S rRNA + S-adenosyl-L-methionine = N(1)-methylpseudouridine(1248) in human 18S rRNA + S-adenosyl-L-homocysteine + H(+) (RHEA:46712)
- pseudouridine(914) in M. jannaschii 16S rRNA + S-adenosyl-L-methionine = N(1)-methylpseudouridine(914) in M. jannaschii 16S rRNA + S-adenosyl-L-homocysteine + H(+) (RHEA:46716)
- pseudouridine(1191) in yeast 18S rRNA + S-adenosyl-L-methionine = N(1)-methylpseudouridine(1191) in yeast 18S rRNA + S-adenosyl-L-homocysteine + H(+) (RHEA:54308)

Enzymes curated in Swiss-Prot (24 proteins, 24 organisms):
- Aeropyrum pernix (strain ATCC 700893 / DSM 11879 / JCM 9820 / NBRC 100138 / K1): nep1 (Q9YES9; by sequence model)
- Archaeoglobus fulgidus (strain ATCC 49558 / DSM 4304 / JCM 9628 / NBRC 100126 / VC-16): nep1 (O29524; by sequence model)
- Caenorhabditis elegans: emg-1 (Q9XX15; by similarity)
- Candida albicans (Yeast): NEP1 (Q9P8P7; by similarity)
- Candida glabrata (strain ATCC 2001 / BCRC 20586 / JCM 3761 / NBRC 0622 / NRRL Y-65 / CBS 138) (Yeast) (Nakaseomyces glabratus): NEP1 (Q96UP2; by similarity)
- Drosophila melanogaster (Fruit fly): CG3527 (Q9W4J5; by similarity)
- Methanothrix thermoacetophila (strain DSM 6194 / JCM 14653 / NBRC 101360 / PT) (Methanosaeta thermophila): nep1 (A0B5L3; by sequence model)
- Pyrobaculum aerophilum (strain ATCC 51768 / DSM 7523 / JCM 9630 / CIP 104966 / NBRC 100827 / IM2): nep1 (Q8ZW45; by sequence model)
- Pyrobaculum arsenaticum (strain DSM 13514 / JCM 11321 / PZ6): nep1 (A4WMI3; by sequence model)
- Pyrobaculum calidifontis (strain DSM 21063 / JCM 11548 / VA1): nep1 (A3MWJ1; by sequence model)
- Pyrobaculum islandicum (strain DSM 4184 / JCM 9189 / GEO3): nep1 (A1RVH0; by sequence model)
- Pyrobaculum neutrophilum (strain DSM 2338 / JCM 9278 / NBRC 100436 / V24Sta) (Thermoproteus neutrophilus): nep1 (B1YD95; by sequence model)
- Pyrococcus abyssi (strain GE5 / Orsay): nep1 (Q9V0M0; by sequence model)
- Pyrococcus furiosus (strain ATCC 43587 / DSM 3638 / JCM 8422 / Vc1): nep1 (Q8U1E6; by sequence model)
- Pyrococcus horikoshii (strain ATCC 700860 / DSM 12428 / JCM 9974 / NBRC 100139 / OT-3): nep1 (O50087; by sequence model)
- Saccharolobus solfataricus (strain ATCC 35092 / DSM 1617 / JCM 11322 / P2) (Sulfolobus solfataricus): nep1 (Q97WJ0; curator inference; PMID:39753558)
- Schizosaccharomyces pombe (strain 972 / ATCC 24843) (Fission yeast): mra1 (Q10107; by similarity)
- Staphylothermus marinus (strain ATCC 43588 / DSM 3639 / JCM 9404 / F1): nep1 (A3DNG9; by sequence model)
- Sulfurisphaera tokodaii (strain DSM 16993 / JCM 10545 / NBRC 100140 / 7) (Sulfolobus tokodaii): nep1 (Q96YP4; by sequence model)
- Thermococcus kodakarensis (strain ATCC BAA-918 / JCM 12380 / KOD1) (Pyrococcus kodakaraensis (strain KOD1)): nep1 (Q5JI44; by sequence model)
- Thermococcus onnurineus (strain NA1): nep1 (B6YTM6; by sequence model)
- Thermococcus sibiricus (strain DSM 12597 / MM 739): nep1 (C6A116; by sequence model)
- Thermoplasma acidophilum (strain ATCC 25905 / DSM 1728 / JCM 9062 / NBRC 15155 / AMRC-C165): nep1 (Q9HJ48; by sequence model)
- Thermoplasma volcanium (strain ATCC 51530 / DSM 4299 / JCM 9571 / NBRC 15438 / GSS1): nep1 (Q979E4; by sequence model)

Literature: PMID:9133664

Enzyme classification: EC 2.1.1.260, rRNA small subunit pseudouridine methyltransferase Nep1
Rhea entry RHEA:46696.
